MNXR118569: aldose 1-dehydrogenase [NAD(P)(+)]

Reaction: D-glucono-1,5-lactone (MNXM1369177) + NAD(P)H (MNXM162231) = NAD(P) (MNXM137) + hexopyranose (MNXM727742)
Not balanced or not checked.
Compounds:
- D-glucono-1,5-lactone (MNXM1369177; chebi:16217), C6H10O6, charge 0, SMILES O=C1O[C@H](CO)[C@@H](O)[C@H](O)[C@H]1O
- NAD(P)H (MNXM162231; metacycM:NADH-P-OR-NOP), C21H26N7O14P2*, charge -2, SMILES [*]O[C@@H]1[C@H](O)[C@@H](COP(=O)([O-])OP(=O)([O-])OC[C@H]2O[C@@H](N3C=CCC(C(N)=O)=C3)[C@H](O)[C@@H]2O)O[C@H]1N1C=NC2=C1N=CN=C2N
- NAD(P) (MNXM137; metacycM:NAD-P-OR-NOP), C21H25N7O14P2*, charge -1, SMILES [*]O[C@@H]1[C@H](O)[C@@H](COP(=O)([O-])OP(=O)([O-])OC[C@H]2O[C@@H]([N+]3=CC=CC(C(N)=O)=C3)[C@H](O)[C@@H]2O)O[C@H]1N1C=NC2=C(N)N=CN=C21
- hexopyranose (MNXM727742; chebi:167473), C6H12O6, charge 0, SMILES OCC1OC(O)C(O)C(O)C1O
EC numbers: 1.1.1.359 (aldose 1-dehydrogenase [NAD(P)(+)])

The same reaction in each source database:
- MetaCyc RXN-14233: an aldopyranose + NAD(P)+ => an aldono-1,5-lactone + NAD(P)H + H+
- ModelSEED rxn41087: D-Hexose + NAD-P-OR-NOP = H+ + D-Aldonolactones + NADH-P-OR-NOP
